DNA-Guanines (cpd26893) in ModelSEED biochemistry

formula C10H11N5O10P2R2, charge -2; SMILES *OP(=O)([O-])OC[C@H]1O[C@@H](n2cnc3c(=O)[nH]c(N)nc32)C[C@@H]1OP(=O)([O-])O*

Synonyms: a DNA guanine; a guanine in DNA

MetaCyc DNA-Guanines

Formed in:
- DNA-6-O-Methyl-Guanines + PROT-CYS <=> DNA-Guanines + Protein-S-methyl-L-cysteine (rxn17426, EC 2.1.1.63)
- dGTP + DNA-containing-a-Apyrimidinic-Sites <=> Deoxyribose triphosphate + DNA-Guanines (rxn58966)